Selenbp1 (MGI:MGI:96825)
Organism: Mus musculus
Type: Gene Ontology causal activity model

Annotated activities:
- Selenbp1 acts causally upstream of or within brown fat cell differentiation (results in acquisition of features of adipocyte) [PMID 18492766]
- Selenbp1 has selenium binding [PMID 2225343]